Left side:
- a beta-D-galactosyl-(1->4)-beta-D-glucosyl-(1<->1)-ceramide [β-D-galactosyl-(1→4)-β-D-glucosyl-(1↔1)-ceramide]: CHEBI:79208; formula C16H27NO13R2, charge 0; SMILES *C(=O)N[C@@H](CO[C@@H]1O[C@H](CO)[C@@H](O[C@@H]2O[C@H](CO)[C@H](O)[C@H](O)[C@H]2O)[C@H](O)[C@H]1O)[C@@H](*)O
- H2O [water]: CHEBI:15377; formula H2O, charge 0; SMILES O
Right side:
- a beta-D-glucosylceramide [β-D-glucosylceramide]: CHEBI:83264; formula C10H17NO8R2, charge 0; SMILES *C(=O)N[C@@H](CO[C@@H]1O[C@H](CO)[C@@H](O)[C@H](O)[C@H]1O)[C@@H](*)O
- D-galactose [D-galactopyranose]: CHEBI:4139; formula C6H12O6, charge 0; SMILES OC[C@H]1OC(O)[C@H](O)[C@@H](O)[C@H]1O
Reaction SMILES (left to right): *C(=O)N[C@@H](CO[C@@H]1O[C@H](CO)[C@@H](O[C@@H]2O[C@H](CO)[C@H](O)[C@H](O)[C@H]2O)[C@H](O)[C@H]1O)[C@@H](*)O.[H]O[H]>>*C(=O)N[C@@H](CO[C@@H]1O[C@H](CO)[C@@H](O)[C@H](O)[C@H]1O)[C@@H](*)O.OC[C@H]1OC(O)[C@H](O)[C@@H](O)[C@H]1O
Status: approved, chemically balanced.

Literature: PMID:4856435

These participants make up RHEA:48056: a beta-D-galactosyl-(1->4)-beta-D-glucosyl-(1<->1)-ceramide + H2O = a beta-D-glucosylceramide + D-galactose
General form of 1 reaction(s):
- a beta-D-Gal-(1->4)-beta-D-Glc-(1<->1)-Cer(d18:1(4E)) + H2O = a beta-D-glucosyl-(1<->1')-N-acylsphing-4-enine + D-galactose (RHEA:48060)
